TET3 (Homo sapiens): relations recorded in Comparative Toxicogenomics Database
Gene-to-gene relations here were derived automatically, often by joining two papers through a shared chemical. They need not mean that one gene acts on the other.

TET3 controls expression of CD274 [PMID 32894642].
TET3 has its expression controlled by IL1B; NOG [PMID 27188386].
TET3 is affected by 4,4'-sulfonyldiphenol [PMID 31601247, 37834465]; Lactic Acid [PMID 30851411]; N(alpha)-methyl-L-tryptophan [PMID 31054353]; acrylamide [PMID 32763439]; aflatoxin B1 [PMID 27153756, 30157460]; benzo[a]pyrene [PMID 27901495]; benzo[a]pyrene diol epoxide I [PMID 20382639]; bisphenol A [PMID 25181051, 27474941, 31601247, 37834465]; cisplatin [PMID 27392435]; dicrotophos [PMID 28302478]; dorsomorphin [PMID 27188386]; formaldehyde [PMID 20655997]; fulvestrant [PMID 31601247]; hydrogen peroxide [PMID 37121742]; leflunomide [PMID 28988120]; methylmercury chloride [PMID 26272509, 27188386]; oleanolic acid [PMID 32894642]; ozone [PMID 35430440]; perfluorooctane-1-sulfonic acid [PMID 37834465]; perfluorooctanoic acid [PMID 32068100, 37834465]; sunitinib [PMID 31533062]; valproic acid [PMID 25979313, 29154799]; vorinostat [PMID 27188386].